Text mining of the figure suggests these Homo sapiens genes: C3, ATG7, ATG3
Text mining of the figure suggests these Mus musculus genes: Ad, Pd, C3, Atg7, tor, Atg3, cma, Cle

Caption: Components of the autophagy pathway reported to be deviated in neuropsychiatric disorders. AD, Alzheimer’s disease; AKT/PKB, RAC-alpha serine/threonine-protein kinase/protein kinase B; ATG, autophagy-related genes; Bag, Bcl-2 associated athanogenes; Bcl-2, B-cell lymphoma 2; BP, bipolar disorder; CP, ceruloplasmin; GF, growth factor; HD, Huntington’s disease; Hip, Hsp70-interacting protein; Hop, Hsp70-Hsp90 organizing protein; HSP, heat shock protein; IP3, inositol 1,4,5-trisphosphate; Lamp2a, lysosome-associated membrane protein-2; LC3, light chain 3; MDD, major depressive disorder; mTOR, mammalian target of rapamycin; PD, Parkinson’s disease; PE, phosphatidylethanolamine; SCZ, Schizophrenia.
Paper: Dual Role of Autophagy in Diseases of the Central Nervous System. Tamara Bar-Yosef, et al. Front Cell Neurosci. 2019;13:196. PMC6548059, F1
Pathway figure: Components of the autophagy pathway reported to be deviated in neuropsychiatric disorders
